Reaction: L-Citramalyl-CoA <-> Pyruvate + Acetyl-CoA (SABIO-RK)

Haloarcula marismortui: malyl-CoA lyase (EC 4.1.3.24), aceB (Q5V0X0). Source: A methylaspartate cycle in haloarchaea (PMID 21252347).
  L-Citramalyl-CoA => Acetyl-CoA + Pyruvate; cofactor Mg2+; recombinant; pH 7.8, 37 °C; Km(L-Citramalyl-CoA) 0.00058 M, Vmax 5e-05 mol s^-1 g^-1
  Acetyl-CoA + Pyruvate => L-Citramalyl-CoA; cofactor Mg2+; recombinant; pH 7, 37 °C; Km(Pyruvate) 0.0302 M, Vmax 2e-06 mol s^-1 g^-1, concentration(Acetyl-CoA) 0.001 M
Haloarcula marismortui: malyl-CoA lyase (EC 4.1.3.24), citE1 (Q5V463). Source: A methylaspartate cycle in haloarchaea (PMID 21252347).
  L-Citramalyl-CoA => Pyruvate + Acetyl-CoA; cofactor Mg2+; recombinant; pH 7.8, 37 °C; Km(L-Citramalyl-CoA) 0.001 M, Vmax 6e-05 mol s^-1 g^-1